Pathway figure: Opposing functions for small RNA pathway activity during the antiviral response
Paper: Alteration of miRNA activity via context-specific modifications of Argonaute proteins. David Jee, et al. Trends Cell Biol. ;24(9):546-553. PMC4149831, Figure 3
Automatic matches of the figure's words to Homo sapiens gene names (unchecked): FBXW7, IFNA16, IFNA8, IFNA2, IFNA4, IFNA17, IFNA7, IFNK, IFNA10, IFNA13, IFNA1, IFNA21, IFNA14, IFNA5, IFNA6, AGO2, IFNB1, IFNW1

Caption: Opposing functions for small RNA pathway activity during the antiviral response. (A) In uninfected cells, endogenous miRNAs are proposed to repress many transcripts that encoded factors involved in viral defense (interferon-stimulated genes, ISGs). (B) Ago2 is PARylated following certain cellular stresses, including viral infection. As PARylation is thought to inhibit Ago function, this modification may broadly derepress ISGs in order to potentiate the antiviral interferon response. On the other hand, double-stranded RNA viral intermediates can also generate siRNAs that may in turn target the virus (right).
